Organism: Saccharomyces cerevisiae S288C
Source: YeastPathways SGD 22.5

Steps:
1. spermine + oxygen + H2O => spermidine + 3-aminopropanal + hydrogen peroxide (EC 1.5.3.17, 1.5.3.16)
   enzyme: spermine oxidase, encoded by FMS1 (YMR020W); cofactors: FAD; Km spermine 10 µM; evidence: experimental, PMID 12670477
2. reaction without a stored equation

Genes (3): FMS1, ALD2, ALD3

The pathway described above is: β-alanine biosynthesis IV

Identifier: PWY-5760-1
Pathway class: β Alanine Biosynthesis
Linked pathways: β-alanine -> pantothenate and coenzyme A biosynthesis; spermine -> spermine biosynthesis
References: PMID 12586697
